folate transformations, glycine, photorespiration in an organism that the file does not name
Subsystem of OptFlux repository model iJK849, a genome-scale metabolic model of an organism that the file does not name. It holds 1 reaction.

- gly + thf + Nicotinamide adenine dinucleotide -> mthf + Ammonia + CO2 + Nicotinamide adenine dinucleotide - reduced + H+ in the mitochondrion. glycine decarboxylase, no gene assigned.